Advances and Insights of APC-Asef Inhibitors for Metastatic Colorectal Cancer Therapy
Advances and Insights of APC-Asef Inhibitors for Metastatic Colorectal Cancer Therapy. Xiuyan Yang, et al. Front Mol Biosci. 2021;8:662579. PMC8100458, F2

The function of Wile-type APC and truncated APC. (A) Wild-type full-length APC in normal colonic epithelial cells. In normal colonic epithelial cells, APC acts as a tumor suppressor in the traditional Wnt signaling pathway. APC could interact with β-catenin and form APC/Axin/GSK3-β destruction complex. The destruction complex promotes phosphorylation of β-catenin and induces its proteasome-mediated degradation, thus suppressing the canonical Wnt signaling pathway. (B) A representative truncated APC in CRC cells. In CRC cells, truncated APC interacts with Asef instead of β-catenin and stimulates the GEF activity of Asef. Activated Asef promotes cell migration and Golgi fragmentation through the downstream pathway.

Text mining of the figure suggests these Homo sapiens genes: APC, CTNNB1, CDC42, ABR, HGF, MMP9, NOTCH3, RHOA
Text mining of the figure suggests these Mus musculus genes: Apc, Od, Ctnnb1, Mcr, Dh, Cdc42, Abr, Sh3, Hgf, Mmp9, Notch3, Rhoa
